Impact of osteoporosis on arthroscopic rotator cuff repair and postoperative tendon-to-bone healing
The impact of osteoporosis on arthroscopic rotator cuff repair and postoperative tendon-to-bone healing. Junlong He, et al. Front Surg. 2025 Oct 24;12(NA). PMC12592027, F2

This diagram illustrates the clinical decision pathway for patients with rotator cuff injuries complicated by osteoporosis
